ceramide and sphingolipid recycling and degradation (yeast) (MetaCyc pathway; reactions matched in BKMS-react)

- aldehyde dehydrogenase (NAD+) (EC 1.2.1.3) [Homo sapiens ALDH1A1, ALDH1B1, ALDH3A2, ALDH3B2, ALDH7A1, ALDH9A1, ALDH2; Mus musculus Aldh1a1, Aldh1a7, Aldh1b1, Aldh3a2, Aldh3b2, Aldh3b3, Aldh7a1, Aldh9a1, Aldh2; Saccharomyces cerevisiae S288C ALD2, ALD3, HFD1; Arabidopsis thaliana ALDH22A1, ALDH2B4, ALDH2B7, ALDH2C4, ALDH3F1, ALDH3H1, ALDH3I1, ALDH7B4; Bacillus subtilis subsp. subtilis str. 168 ywdH, aldX, dhaS, aldY]; 4-trimethylammoniobutyraldehyde dehydrogenase (EC 1.2.1.47) [Homo sapiens ALDH9A1; Mus musculus Aldh9a1; Arabidopsis thaliana ALDH10A8, ALDH10A9]; long-chain-aldehyde dehydrogenase (EC 1.2.1.48) [Homo sapiens ALDH3B1, ALDH3B2; Mus musculus Aldh3b1, Aldh3b2]; aldehyde dehydrogenase [NAD(P)+] (EC 1.2.1.5) [Homo sapiens ALDH3A1, ALDH3B1; Mus musculus Aldh3a1, Aldh3b1; Saccharomyces cerevisiae S288C ALD4]: a long-chain aldehyde + NAD+ + H2O = a long-chain carboxylate + NADH + H+
   note: natural substrates
   ids: KEGG R01704,R02039; MetaCyc LONG-CHAIN-ALDEHYDE-DEHYDROGENASE-RXN,RXN-16655; SABIO-RK 1816; BRENDA BR36783
- 4-coumarate-CoA ligase (EC 6.2.1.12) [Arabidopsis thaliana 4CL1, 4CL2, 4CL3, 4CL4, 4CLL1, 4CLL2, 4CLL3, 4CLL6, 4CLL8]; long-chain-fatty-acid-CoA ligase (EC 6.2.1.3) [Homo sapiens ACSBG1, ACSBG2, ACSL1, ACSL3, ACSL4, ACSL5, ACSL6, SLC27A1, SLC27A2, SLC27A3, SLC27A4, SLC27A5; Mus musculus Acsbg1, Acsbg2, Acsl1, Acsl3, Acsl4, Acsl5, Acsl6, Slc27a1, Slc27a2, Slc27a3, Slc27a4, Slc27a5; Saccharomyces cerevisiae S288C FAA1, FAA2, FAA3, FAA4; Escherichia coli K-12 fadD; Arabidopsis thaliana LACS1, LACS2, LACS3, LACS4, LACS5, LACS6, LACS7, LACS8, LACS9; Bacillus subtilis subsp. subtilis str. 168 lcfA, lcfB]; phenylacetate-CoA ligase (EC 6.2.1.30) [Escherichia coli K-12 paaK]; OPC-8:CoA ligase (EC 6.2.1.B3); firefly luciferase (EC 1.13.12.7): ATP + a long-chain fatty acid + CoA = AMP + diphosphate + a long-chain fatty acyl-CoA
   note: general reaction; natural substrates
   ids: KEGG R00390,R01280; MetaCyc RXN-16380,RXN-7904,RXN-9623; SABIO-RK 10953,1496; BRENDA BR82,BS287
- long-chain-fatty-acid-CoA ligase (EC 6.2.1.3) [Homo sapiens ACSBG1, ACSBG2, ACSL1, ACSL3, ACSL4, ACSL5, ACSL6, SLC27A1, SLC27A2, SLC27A3, SLC27A4, SLC27A5; Mus musculus Acsbg1, Acsbg2, Acsl1, Acsl3, Acsl4, Acsl5, Acsl6, Slc27a1, Slc27a2, Slc27a3, Slc27a4, Slc27a5; Saccharomyces cerevisiae S288C FAA1, FAA2, FAA3, FAA4; Escherichia coli K-12 fadD; Arabidopsis thaliana LACS1, LACS2, LACS3, LACS4, LACS5, LACS6, LACS7, LACS8, LACS9; Bacillus subtilis subsp. subtilis str. 168 lcfA, lcfB]: ATP + pentadecanoate + CoA = AMP + diphosphate + pentadecanoyl-CoA
   note: natural substrates
   ids: MetaCyc RXN-20651; BRENDA BS294
-  (EC 3.1.3); phosphatidate phosphatase (EC 3.1.3.4) [Homo sapiens LPIN1, LPIN2, LPIN3, PLPP1, PLPP2, PLPP3, PLPP4, PLPP5; Mus musculus Lpin1, Lpin2, Lpin3, Plpp1, Plpp2, Plpp3, Plpp4, Plpp5; Saccharomyces cerevisiae S288C APP1, DPP1, LPP1, PAH1; Escherichia coli K-12 pgpB; Arabidopsis thaliana PAH1, PAH2]: dihydro-sphingosine-1-phosphate + H2O = dihydro-sphingosine + phosphate
   note: phosphohydrolase; natural substrates
   ids: KEGG R06520; MetaCyc DHS-PHOSPHATASE-RXN; SABIO-RK 6096; BRENDA BS391833
- 2-hydroxy fatty acid dioxygenase (EC 1.14.18.12) [Saccharomyces cerevisiae S288C MPO1]: (2R)-2-hydroxypalmitic acid + O2 = pentadecanoic acid + H2O + CO2
   note: natural substrates
   ids: MetaCyc RXN-20650; BRENDA BS448359
- sphinganine-1-phosphate aldolase (EC 4.1.2.27) [Homo sapiens SGPL1; Mus musculus Sgpl1; Saccharomyces cerevisiae S288C DPL1; Arabidopsis thaliana DPL1]: phytosphingosine (C18) 1-phosphate = (R)-2-hydroxyhexadecanal + O-phosphoethanolamine
   note: natural substrates
   ids: MetaCyc RXN-13729
-  (EC 3.1.3): phytosphingosine (C18) 1-phosphate + H2O = phytosphingosine + phosphate
   note: natural substrates
   ids: MetaCyc RXN3O-504
-  (EC 3.1.4): (4R)-4-hydroxy-N-[(2R)-2-hydroxy-very-long-chain-acyl]-1-O-[(1D-myo-inositol-1-O-yl)hydroxyphosphoryl]sphinganine + H2O = very-long-chain (2'R)-2'-hydroxy-phytoceramide + 1D-myo-inositol 1-monophosphate + H+
   note: natural substrates, generic
   ids: MetaCyc RXN-13730
-  (EC 3.1.4): (4R)-4-hydroxy-N-[(2R)-2-hydroxy-very-long-chain-acyl]-1-O-{[6-O-(alpha-D-mannosyl)-1D-myo-inositol-1-O-yl]hydroxyphosphoryl}sphinganine + H2O = very-long-chain (2'R)-2'-hydroxy-phytoceramide + phosphoinositol-alpha-mannoside + H+
   note: natural substrates, generic
   ids: MetaCyc RXN-13731
-  (EC 3.1.4): (4R)-4-hydroxy-N-[(2R)-2-hydroxy-very-long-chain-acyl]-1-O-[hydroxy(6-O-{6-O-[(1D-myo-inositol-1-O-yl)phosphoryl]-alpha-D-mannosyl}-1D-myo-inositol-1-O-yl)hydroxyphosphoryl]sphinganine + H2O = very-long-chain (2'R)-2'-hydroxy-phytoceramide + phosphoinositol-alpha-mannoside-phosphoinositol
   note: natural substrates, generic
   ids: MetaCyc RXN-13732
- ceramidase (EC 3.5.1.23) [Homo sapiens ACER1, ACER2, ACER3, ASAH1, ASAH2, NAAA; Mus musculus Acer1, Acer2, Acer3, Asah1, Asah2, Naaa; Arabidopsis thaliana NCER1, NCER2, NCER3, TOD1]: dihydroceramide + H2O = sphinganine + carboxylate
   note: natural substrates, generic
   ids: MetaCyc RXN-13733
- aldehyde dehydrogenase (NAD+) (EC 1.2.1.3) [Homo sapiens ALDH1A1, ALDH1B1, ALDH3A2, ALDH3B2, ALDH7A1, ALDH9A1, ALDH2; Mus musculus Aldh1a1, Aldh1a7, Aldh1b1, Aldh3a2, Aldh3b2, Aldh3b3, Aldh7a1, Aldh9a1, Aldh2; Saccharomyces cerevisiae S288C ALD2, ALD3, HFD1; Arabidopsis thaliana ALDH22A1, ALDH2B4, ALDH2B7, ALDH2C4, ALDH3F1, ALDH3H1, ALDH3I1, ALDH7B4; Bacillus subtilis subsp. subtilis str. 168 ywdH, aldX, dhaS, aldY]: (R)-2-hydroxyhexadecanal + NAD+ + H2O = (R)-2-hydroxyhexadecanoate + NADH + H+
   note: natural substrates
   ids: MetaCyc RXN-20649
- sphingosine kinase (EC 2.7.1.91) [Homo sapiens SPHK1, SPHK2; Mus musculus Sphk1, Sphk2; Saccharomyces cerevisiae S288C LCB4, LCB5; Arabidopsis thaliana SPHK1, SPHK2]: ATP + phytosphingosine = ADP + phytosphingosine 1-phosphate
   note: natural substrates
   ids: MetaCyc RXN-20648,RXN3O-458; SABIO-RK 15958; BRENDA BS378570
- ceramidase (EC 3.5.1.23) [Homo sapiens ACER1, ACER2, ACER3, ASAH1, ASAH2, NAAA; Mus musculus Acer1, Acer2, Acer3, Asah1, Asah2, Naaa; Arabidopsis thaliana NCER1, NCER2, NCER3, TOD1]: very-long-chain (2'R)-2'-hydroxy-phytoceramide + H2O = phytosphingosine + very-long-chain (2R)-2-hydroxy fatty acid
   note: natural substrates, generic
   ids: MetaCyc CERAMIDASE-YEAST-RXN
- sphingosine kinase (EC 2.7.1.91) [Homo sapiens SPHK1, SPHK2; Mus musculus Sphk1, Sphk2; Saccharomyces cerevisiae S288C LCB4, LCB5; Arabidopsis thaliana SPHK1, SPHK2]: ATP + sphinganine = ADP + sphinganine 1-phosphate
   note: natural substrates
   ids: KEGG R02976; MetaCyc SPHINGANINE-KINASE-RXN; SABIO-RK 2830; BRENDA BS370403
- sphinganine-1-phosphate aldolase (EC 4.1.2.27) [Homo sapiens SGPL1; Mus musculus Sgpl1; Saccharomyces cerevisiae S288C DPL1; Arabidopsis thaliana DPL1]: Sphinganine 1-phosphate = phosphoethanolamine + palmitaldehyde
   note: natural substrates
   ids: KEGG R02464; MetaCyc SPHINGANINE-1-PHOSPHATE-ALDOLASE-RXN; BRENDA BR359
Gene names in square brackets are Swiss-Prot proteins with that EC number.